Candidate Homo sapiens genes, from OCR of the figure and alias matching: MT-CO2, MT-CO1, HMGB1

Caption: Extrinsic and intrinsic pathways promote chronic inflammation involved in developing hepatocellular carcinoma. Two distinct pathways are involved in chronic inflammation during hepatocarcinogenesis. The extrinsic pathway is triggered by exogenous factors, such as pathogen-associated molecular patterns (PAMPs) or damage-associated molecular patterns (DAMPs) from dying cells. These, in turn, are recognized by specific receptors expressed in inflammatory cells and platelets. PAMPs and DAMPs activate platelets, which release medium-sized extracellular vesicles (mEVs) able to exit the vasculature, reach tissues, and sustain inflammation, thus increasing cancer risk. The intrinsic pathway, induced by alteration in cancer-associated genetic factors, activates the expression of inflammation-related programs, thus contributing to the generation and perpetuation of an inflammatory milieu. All these events further contribute to the overexpression of COX-2 and enhanced PGE2 biosynthesis, promoting the transformation of normal epithelial cells to cancer. Antiplatelet drugs, such as low-dose Aspirin, can affect the early step of tumor development by inhibiting platelet function. In contrast, selective COX-2 inhibitors (coxibs) may exert an antitumor effect by inhibiting the synthesis of PGE2 in leukocytes and tumor cells.
Paper: Inflammation and Cancer: From the Development of Personalized Indicators to Novel Therapeutic Strategies. Patrizia Ballerini, et al. Front Pharmacol. 2022;13:838079. PMC8927697, F4
Pathway figure: Inflammation and Cancer: From the Development of Personalized Indicators to Novel Therapeutic Strategies
